Data on one enzyme class from the literature (BRENDA) (part 15 of 17)

Chapelat, J.; Berst, F.; Marzinzik, A.L.; Moebitz, H.; Drueckes, P.; Trappe, J.; Fabbro, D.; Seebach, D. The substrate-activity-screening methodology applied to receptor tyrosine kinases: a proof-of-concept study (2012), Eur. J. Med. Chem., 57, 1-9.
Organisms: Homo sapiens
Substrates and products: ATP + Ac-DYFE-6-chloro-W-NHMe -> ADP + Ac-DYpFE-6-chloro-W-NHMe (substrate identified by substrate-activity-screening methodology based on optimization of substrate YFEW in a modular manner); ATP + Ac-DYFGW-NHMe -> ADP + Ac-DYpFGW-NHMe (substrate identified by substrate-activity-screening methodology based on optimization of substrate YFEW in a modular manner); ATP + YFEW -> ADP + YpFEW (tetrapeptide identified by substrate profiling)
Inhibitors (-): identification of inhibitors by translation of structure-efficiency relationships of the substrates into structure-activity relationships of the inhibitors upon replacement of the phosphorylation warhead by an inactive mimetic
KM: 0.0051 mM for Ac-DYFE-6-chloro-W-NHMe (pH 7.4, 25°C); 0.07 mM for Ac-DYFGW-NHMe (pH 7.4, 25°C); 0.232 mM for YFEW (pH 7.4, 25°C)
Cloning: expression in Sf9 cell

Bai, L.; Yang, J.; Ok, J.; MacK, P.; Kung, H.; Evans, C. Simultaneous targeting of Src kinase and receptor tyrosine kinase results in synergistic inhibition of renal cell carcinoma proliferation and migration (2012), Int. J. Cancer, 130, 2693-2702.
Organisms: Homo sapiens
Inhibitors (-): sunitinib (effects of Src kinase inhibitor saracatinib and multiple receptor tyrosine kinase inhibitor sunitinib on renal cell carcinoma cell line ACHN and Caki-1. Saracatinib alone or in combination with sunitinib inhibits the migration of ACHN and Caki-1 cells in vitro. Combined treatment results in improved growth inhibition, greater loss of the S phase cell population and decreased clonogenic colony formation compared to sunitinib alone in the metastatic Caki-1 line. Saracatinib alone and in combination with sunitinib inhibits phosphorylation of the cell progression regulator c-Myc in a dose-dependent manner. Sunitinib alone or in combination suppresses cyclin-D1 expression with the combination showing greater dose-dependent effect. Sunitinib inhibits vascular endothelial growth factor secretion through the inhibition of STAT3 signaling and VEGF biosynthesis. HIF1-alpha expression in normoxic and hypoxic conditions in Caki-1 cells is inhibited by either saracatinib or sunitinib when administered alone, however, a greater reduction occurrs when these compounds are given in combination. Targeting Src kinase and RTK simultaneously with saracatinib and sunitinib results in 70-80% blockade of renal cell carcinoma cell migration, synergistic inhibition of cell growth and reduction of acquired drug resistance in Caki-1 cells)
Application: medicine (effects of Src kinase inhibitor saracatinib and multiple receptor tyrosine kinase inhibitor sunitinib on renal cell carcinoma cell line ACHN and Caki-1. Saracatinib alone or in combination with sunitinib inhibits the migration of ACHN and Caki-1 cells in vitro. Combined treatment results in improved growth inhibition, greater loss of the S phase cell population and decreased clonogenic colony formation compared to sunitinib alone in the metastatic Caki-1 line. Saracatinib alone and in combination with sunitinib inhibits phosphorylation of the cell progression regulator c-Myc in a dose-dependent manner. Sunitinib alone or in combination suppresses cyclin-D1 expression with the combination showing greater dose-dependent effect. Sunitinib inhibits vascular endothelial growth factor secretion through the inhibition of STAT3 signaling and VEGF biosynthesis. HIF1-alpha expression in normoxic and hypoxic conditions in Caki-1 cells is inhibited by either saracatinib or sunitinib when administered alone, however, a greater reduction occurrs when these compounds are given in combination. Targeting Src kinase and RTK simultaneously with saracatinib and sunitinib results in 70-80% blockade of renal cell carcinoma cell migration, synergistic inhibition of cell growth and reduction of acquired drug resistance in Caki-1 cells)

Kim, H.; Hwang, S.; Aaronson, S.; Mandinova, A.; Lee, S. DDR1 receptor tyrosine kinase promotes prosurvival pathway through Notch1 activation (2011), J. Biol. Chem., 286, 17672-17681.
Organisms: Homo sapiens
Function: physiological function (Notch1 protein is an interacting partner of receptor tyrosine kinase DDR1. Upon ligand-mediated DDR1 kinase activation, Notch1 is activated, binds to DDR1, and activates canonical Notch1 targets, including Hes1 and Hey2. DDR1 ligand collagen I treatment significantly increases the active form of Notch1 receptor in the nuclear fraction, whereas DDR1 knockdown cells show little or no increase of the active form of Notch1 in the nuclear fraction. DDR1 activation suppresses genotoxic-mediated cell death. The DDR1 knockdown cancer cells show the reduced transformed phenotypes in vitro and in vivo xenograft studies)
Cloning: expression in U2OS cells

Almudi, I.; Corominas, M.; Serras, F. Competition between SOCS36E and Drk modulates Sevenless receptor tyrosine kinase activity (2010), J. Cell Sci., 123, 3857-3862.
Organisms: Drosophila melanogaster
Function: physiological function (Sevenless receptor tyrosine kinase binds directly to either the suppressor of cytokine signalling SOCS36E or the adaptor protein Drk, i.e. downstream of receptor kinase. In a mechanistic model, the competition between these two proteins for binding to the same docking site results in either attenuation of the Sevenless receptor tyrosine kinase transduction in cells that should not develop R7 photoreceptors or amplification of the Ras-MAPK signal only in the R7 precursor)

Nagano, K.; Akpan, A.; Warnasuriya, G.; Corless, S.; Totty, N.; Yang, A.; Stein, R.; Zvelebil, M.; Stensballe, A.; Burlingame, A.; Waterfield, M.; Cramer, R.; Timms, J.; Naaby-Hansen, S. Functional proteomic analysis of long-term growth factor stimulation and receptor tyrosine kinase coactivation in Swiss 3T3 fibroblasts (2012), Mol. Cell. Proteomics, 11, 1690-1708.
Organisms: Homo sapiens
Function: physiological function (longterm exposure to different growth factors results in receptor tyrosine kinase-specific regulation of relatively small subproteomes, and implies that the strength and longevity of receptor tyrosine kinase-specific signals are critical in defining the composition and functional activity of the resulting proteome)
Source tissue: NIH-3T3 cell

Kentsis, A.; Reed, C.; Rice, K.; Sanda, T.; Rodig, S.; Tholouli, E.; Christie, A.; Valk, P.; Delwel, R.; Ngo, V.; Kutok, J.; Dahlberg, S.; Moreau, L.; Byers, R.; Christensen, J.; Woude, G.; Licht, J.; Kung, A.; Staudt, L.; Thomas Look, A. Autocrine activation of the MET receptor tyrosine kinase in acute myeloid leukemia (2012), Nat. Med., 18, 1118-1122.
Organisms: Homo sapiens
Function: physiological function (hepatocyte growth factor expression leads to autocrine activation of its receptor tyrosine kinase, MET, in nearly half of the acute myeloid leukemia cell lines and clinical samples studied. Genetic depletion of hepatocyte growth factor or MET potently inhibits the growth and survival of hepatocyte growth factor-expressing acute myeloid leukemia cells. Leukemic cells treated with the specific MET kinase inhibitor crizotinib develop resistance due to compensatory upregulation of hepatocyte growth factor expression, leading to restoration of MET signaling. In cases of acute myeloid leukemia where MET is coactivated with other tyrosine kinases, such as fibroblast growth factor receptor 1, concomitant inhibition of FGFR1 and MET blocks compensatory hepatocyte growth factor upregulation, resulting in sustained logarithmic cell kill both in vitro and in xenograft models in vivo)
Application: medicine (hepatocyte growth factor expression leads to autocrine activation of its receptor tyrosine kinase, MET, in nearly half of the acute myeloid leukemia cell lines and clinical samples studied. Genetic depletion of hepatocyte growth factor or MET potently inhibits the growth and survival of hepatocyte growth factor-expressing acute myeloid leukemia cells. Leukemic cells treated with the specific MET kinase inhibitor crizotinib develop resistance due to compensatory upregulation of hepatocyte growth factor expression, leading to restoration of MET signaling. In cases of acute myeloid leukemia where MET is coactivated with other tyrosine kinases, such as fibroblast growth factor receptor 1, concomitant inhibition of FGFR1 and MET blocks compensatory hepatocyte growth factor upregulation, resulting in sustained logarithmic cell kill both in vitro and in xenograft models in vivo)

Krejci, P.; Aklian, A.; Kaucka, M.; Sevcikova, E.; Prochazkova, J.; Masek, J.K.; Mikolka, P.; Pospisilova, T.; Spoustova, T.; Weis, M.; Paznekas, W.A.; Wolf, J.H.; Gutkind, J.S.; Wilcox, W.R.; Kozubik, A.; Jabs, E.W.; Bryja, V.; Salazar, L.; Vesela, I.; Balek, L. Receptor tyrosine kinases activate canonical WNT/?-catenin signaling via MAP kinase/LRP6 pathway and direct beta-catenin phosphorylation (2012), PLoS ONE, 7, e35826.
Organisms: Homo sapiens
Natural substrates and products: ATP + [beta-catenin]-Tyr142 -> ADP + [beta-catenin]-Tyr142 phosphate (isoforms FGFR2, FGFR3, EGFR and TRKA directly phosphorylate beta-catenin at Tyr142, which increases cytoplasmic beta-catenin concentration via release of beta-catenin from membranous cadherin complexes)
Function: physiological function (potent activation of WNT/beta-catenin signaling by isoforms FGFR2, FGFR3, EGFR and TRKA kinases, which is independent of the PI3K/AKT pathway. Instead, this phenotype depends on ERK MAP kinase-mediated phosphorylation of WNT co-receptor LRP6 at Ser1490 and Thr1572 during its Golgi network-based maturation process. This phosphorylation dramatically increases the cellular response to WNT. FGFR2, FGFR3, EGFR and TRKA directly phosphorylate beta-catenin at Tyr142, which is known to increase cytoplasmic beta-catenin concentration via release of beta-catenin from membranous cadherin complexes)
Source tissue: HEK-293 cell

Chao, K.L.; Tsai, I.W.; Chen, C.; Herzberg, O. Crystal structure of the Sema-PSI extracellular domain of human RON receptor tyrosine kinase (2012), PLoS ONE, 7, e41912.
Organisms: Homo sapiens
Crystal structure: structure of semaphorin/plexins-semaphorins-integrins domains at 1.85 A resolution. The semaphorin domain adopts a sevenbladed beta-propeller fold, followed by disulfide bond rich, cysteine-knot plexins-semaphorins-integrins motif. the semaphorin/plexins-semaphorins-integrins domains define the receptors exclusive selectivity towards their respective ligands. The crystal packing generates a homodimer with interface formed by the semaphorin domain. The dimer interface overlaps with the putative macrophage stimulating protein-b binding site

Moritz, A.; Li, Y.; Guo, A.; Villen, J.; Wang, Y.; MacNeill, J.; Kornhauser, J.; Sprott, K.; Zhou, J.; Possemato, A.; Ren, J.M.; Hornbeck, P.; Cantley, L.C.; Gygi, S.P.; Rush, J.; Comb, M.J. Akt-RSK-S6 kinase signaling networks activated by oncogenic receptor tyrosine kinases (2010), Sci. Signal., 3, ra64.
Organisms: Homo sapiens
Function: metabolism (phosphorylation of the protein chaperone small glutamine-rich tetratricopeptide repeat-containing protein alpha at Ser305 is essential for isoform platelet-derived growth factor receptor PDGFRalpha stabilization and cell survival in PDGFRalpha-dependent cancer cells)
Source tissue: H-1703 cell (squamous cell carcinoma)
Application: analysis (large-scale proteomic approach to identify over 200 substrates of the receptor tyrosine kinases kinase family in cancer cell lines driven by the c-Met, epidermal growth factor receptor, or platelet-derived growth factor receptor alpha receptor tyrosine kinases. For a subset of proteins with RxRxxS/T sites, phosphorylation is decreased by receptor tyrosine kinase inhibitors as well as by inhibitors of the PI3K, mTOR, and MAPK pathways. Phosphorylation of the protein chaperone small glutamine-rich tetratricopeptide repeat-containing protein alpha at Ser305 is essential for PDGFRalpha stabilization and cell survival in PDGFRalpha-dependent cancer cells); medicine (large-scale proteomic approach to identify over 200 substrates of the receptor tyrosine kinases kinase family in cancer cell lines driven by the c-Met, epidermal growth factor receptor, or platelet-derived growth factor receptor alpha receptor tyrosine kinases. For a subset of proteins with RxRxxS/T sites, phosphorylation is decreased by receptor tyrosine kinase inhibitors as well as by inhibitors of the PI3K, mTOR, and MAPK pathways. Phosphorylation of the protein chaperone small glutamine-rich tetratricopeptide repeat-containing protein alpha at Ser305 is essential for PDGFRalpha stabilization and cell survival in PDGFRalpha-dependent cancer cells)

Solowiej, J.; Chen, J.; Zou, H.; Grant, S.; Murray, B. Substrate-specific conformational regulation of the receptor tyrosine kinase VEGFR2 catalytic domain (2013), ACS Chem. Biol., 8, 978-986.
Organisms: Homo sapiens
Substrates and products: ATP + [gastrin]-L-tyrosine -> ADP + [gastrin]-L-tyrosine phosphate; ATP + [minigastrin]-L-tyrosine -> ADP + [minigastrin]-L-tyrosine phosphate

Chavent, M.; Chetwynd, A.; Stansfeld, P.; Sansom, M. Dimerization of the EphA1 receptor tyrosine kinase transmembrane domain: Insights into the mechanism of receptor activation (2014), Biochemistry, 53, 6641-6652.
Organisms: Homo sapiens
Natural substrates and products: ATP + a [protein]-L-tyrosine -> ADP + a [protein]-L-tyrosine phosphate

Wang, X. Structural studies of GDNF family ligands with their receptors - Insights into ligand recognition and activation of receptor tyrosine kinase RET (2013), Biochim. Biophys. Acta, 1834, 2205-2212.
Organisms: Homo sapiens
Natural substrates and products: ATP + a [protein]-L-tyrosine -> ADP + a [protein]-L-tyrosine phosphate
Activators (+): requires a co-receptor, GFRalpha, for ligand recognition and activation
Source tissue: neuron (the enzyme is expressed primarily in peripheral enteric, sympathetic and sensory neurons, and in central motor, dopamine and noradrenaline neurons)

Takahashi, Y.; Kubota, T.; Yamamoto, S.; Kobayashi, J. Inhibitory effects of metachromins L-Q and its related analogs against receptor tyrosine kinases EGFR and HER2 (2013), Bioorg. Med. Chem. Lett., 23, 117-118.
Organisms: Homo sapiens
Natural substrates and products: ATP + a [protein]-L-tyrosine -> ADP + a [protein]-L-tyrosine phosphate
Inhibitors (-): N-(4-hydroxy-5-[(2E)-3-methyl-5-[(1R,2S)-1,2,3-trimethylcyclohex-3-en-1-yl]pent-2-en-1-yl]-3,6-dioxocyclohexa-1,4-dien-1-yl)glycine (IC50 of more than 0.2 mg/ml for EGFR, IC50 of 0.079 mg/ml for HER3); N-(5-[(2E)-5-[(1R)-1,3-dimethyl-2-methylidenecyclohex-3-en-1-yl]-3-methylpent-2-en-1-yl]-4-hydroxy-3,6-dioxocyclohexa-1,4-dien-1-yl)-D-serine (IC50 of more than 0.2 mg/ml for EGFR, IC50 of 0.022 mg/ml for HER3); N-(5-[(2E)-5-[(1R)-1,3-dimethyl-2-methylidenecyclohex-3-en-1-yl]-3-methylpent-2-en-1-yl]-4-hydroxy-3,6-dioxocyclohexa-1,4-dien-1-yl)-D-threonine (IC50 of more than 0.2 mg/ml for EGFR, IC50 of 0.027 mg/ml for HER3); N-(5-[(2E)-5-[(1R,3R)-1,3-dimethyl-2-methylidenecyclohexyl]-3-methylpent-2-en-1-yl]-4-hydroxy-3,6-dioxocyclohexa-1,4-dien-1-yl)-D-serine (IC50 of more than 0.2 mg/ml for EGFR, IC50 of 0.018 mg/ml for HER3); N-(5-[(2E)-5-[(1R,3R)-1,3-dimethyl-2-methylidenecyclohexyl]-3-methylpent-2-en-1-yl]-4-hydroxy-3,6-dioxocyclohexa-1,4-dien-1-yl)-D-threonine (IC50 of more than 0.2 mg/ml for EGFR, IC50 of 0.19 mg/ml for HER3); N-(5-[(2E)-5-[(1R,3R)-1,3-dimethyl-2-methylidenecyclohexyl]-3-methylpent-2-en-1-yl]-4-hydroxy-3,6-dioxocyclohexa-1,4-dien-1-yl)glycine (IC50 of 0.197 mg/ml for EGFR, IC50 of 0.125 mg/ml for HER2); nakijiquinone C (IC50 of 0.125 mg/ml for EGFR, IC50 of 0.103 mg/ml for HER2)

Ding, L.; Tang, F.; Huang, W.; Jin, Q.; Shen, H.; Wei, P. Design, synthesis, and biological evaluation of novel 3-pyrrolo[b] cyclohexylene-2-dihydroindolinone derivatives as potent receptor tyrosine kinase inhibitors (2013), Bioorg. Med. Chem. Lett., 23, 5630-5633.
Organisms: Homo sapiens
Natural substrates and products: ATP + a [protein]-L-tyrosine -> ADP + a [protein]-L-tyrosine phosphate
Inhibitors (-): (3Z)-3-[(3,5-dimethyl-1H-pyrrol-2-yl)methylidene]-1,3-dihydro-2H-indol-2-one; (3Z)-3-[3-([1,4'-bipiperidine]-1'-carbonyl)-2-methyl-1,4,5,6-tetrahydro-7H-indol-7-ylidene]-5-fluoro-1,3-dihydro-2H-indol-2-one; (3Z)-5-fluoro-3-(2-methyl-3-[(2S)-2-[(pyrrolidin-1-yl)methyl]pyrrolidine-1-carbonyl]-1,4,5,6-tetrahydro-7H-indol-7-ylidene)-1,3-dihydro-2H-indol-2-one; (3Z)-5-fluoro-3-[2-methyl-3-(morpholine-4-carbonyl)-1,4,5,6-tetrahydro-7H-indol-7-ylidene]-1,3-dihydro-2H-indol-2-one; (3Z)-5-[(1-ethylpiperidin-4-yl)amino]-3-[(5-methoxy-1H-benzimidazol-2-yl)(phenyl)methylidene]-1,3-dihydro-2H-indol-2-one; (7Z)-7-(5-bromo-2-oxo-1,2-dihydro-3H-indol-3-ylidene)-N-[2-(diethylamino)ethyl]-2-methyl-4,5,6,7-tetrahydro-1H-indole-3-carboxamide; (7Z)-7-(5-chloro-2-oxo-1,2-dihydro-3H-indol-3-ylidene)-N-[2-(diethylamino)ethyl]-2-methyl-4,5,6,7-tetrahydro-1H-indole-3-carboxamide; (7Z)-7-(5-fluoro-2-oxo-1,2-dihydro-3H-indol-3-ylidene)-2-methyl-N-[2-(morpholin-4-yl)ethyl]-4,5,6,7-tetrahydro-1H-indole-3-carboxamide; (7Z)-7-(5-fluoro-2-oxo-1,2-dihydro-3H-indol-3-ylidene)-2-methyl-N-[2-(piperidin-1-yl)ethyl]-4,5,6,7-tetrahydro-1H-indole-3-carboxamide; (7Z)-7-(5-fluoro-2-oxo-1,2-dihydro-3H-indol-3-ylidene)-2-methyl-N-[2-(pyridin-2-yl)ethyl]-4,5,6,7-tetrahydro-1H-indole-3-carboxamide; (7Z)-7-(5-fluoro-2-oxo-1,2-dihydro-3H-indol-3-ylidene)-2-methyl-N-[2-(pyrrolidin-1-yl)ethyl]-4,5,6,7-tetrahydro-1H-indole-3-carboxamide; (7Z)-7-(5-fluoro-2-oxo-1,2-dihydro-3H-indol-3-ylidene)-2-methyl-N-[3-(morpholin-4-yl)propyl]-4,5,6,7-tetrahydro-1H-indole-3-carboxamide; (7Z)-7-(5-fluoro-2-oxo-1,2-dihydro-3H-indol-3-ylidene)-2-methyl-N-[3-(pyrrolidin-1-yl)propyl]-4,5,6,7-tetrahydro-1H-indole-3-carboxamide; (7Z)-7-(5-fluoro-2-oxo-1,2-dihydro-3H-indol-3-ylidene)-N-(2-hydroxyethyl)-2-methyl-4,5,6,7-tetrahydro-1H-indole-3-carboxamide; (7Z)-N-[2-(diethylamino)ethyl]-2-methyl-7-(2-oxo-1,2-dihydro-3H-indol-3-ylidene)-4,5,6,7-tetrahydro-1H-indole-3-carboxamide; (7Z)-N-[2-(diethylamino)ethyl]-2-methyl-7-(5-methyl-2-oxo-1,2-dihydro-3H-indol-3-ylidene)-4,5,6,7-tetrahydro-1H-indole-3-carboxamide; (7Z)-N-[2-(diethylamino)ethyl]-2-methyl-7-(5-nitro-2-oxo-1,2-dihydro-3H-indol-3-ylidene)-4,5,6,7-tetrahydro-1H-indole-3-carboxamide; (7Z)-N-[2-(diethylamino)ethyl]-7-(4-fluoro-2-oxo-1,2-dihydro-3H-indol-3-ylidene)-2-methyl-4,5,6,7-tetrahydro-1H-indole-3-carboxamide; (7Z)-N-[2-(diethylamino)ethyl]-7-(5-fluoro-2-oxo-1,2-dihydro-3H-indol-3-ylidene)-2-methyl-4,5,6,7-tetrahydro-1H-indole-3-carboxamide; (7Z)-N-[2-(diethylamino)ethyl]-7-(5-methoxy-2-oxo-1,2-dihydro-3H-indol-3-ylidene)-2-methyl-4,5,6,7-tetrahydro-1H-indole-3-carboxamide; (7Z)-N-[2-(diethylamino)ethyl]-7-(5-[[(diethylamino)oxy]sulfinyl]-2-oxo-1,2-dihydro-3H-indol-3-ylidene)-2-methyl-4,5,6,7-tetrahydro-1H-indole-3-carboxamide; (7Z)-N-[2-(diethylamino)ethyl]-7-(7-fluoro-2-oxo-1,2-dihydro-3H-indol-3-ylidene)-2-methyl-4,5,6,7-tetrahydro-1H-indole-3-carboxamide; (7Z)-N-[2-(dimethylamino)ethyl]-7-(5-fluoro-2-oxo-1,2-dihydro-3H-indol-3-ylidene)-2-methyl-4,5,6,7-tetrahydro-1H-indole-3-carboxamide; (7Z)-N-[3-(diethylamino)-2-hydroxypropyl]-7-(5-fluoro-2-oxo-1,2-dihydro-3H-indol-3-ylidene)-2-methyl-4,5,6,7-tetrahydro-1H-indole-3-carboxamide; (7Z)-N-[3-(diethylamino)propyl]-7-(5-fluoro-2-oxo-1,2-dihydro-3H-indol-3-ylidene)-2-methyl-4,5,6,7-tetrahydro-1H-indole-3-carboxamide; 3-(2,4-dimethyl-5-[(Z)-[2-oxo-5-(2-phenylhydrazinecarbonyl)-1,2-dihydro-3H-indol-3-ylidene]methyl]-1H-pyrrol-3-yl)propanoic acid; 3-[2,4-dimethyl-5-[(Z)-(2-oxo-1,2-dihydro-3H-indol-3-ylidene)methyl]-1H-pyrrol-3-yl]propanoic acid; 3-[2-[(Z)-(5-bromo-2-oxo-1,2-dihydro-3H-indol-3-ylidene)methyl]-4,5,6,7-tetrahydro-1H-indol-3-yl]propanoic acid; 3-[4-methyl-2-[(Z)-(2-oxo-1,2-dihydro-3H-indol-3-ylidene)methyl]-1H-pyrrol-3-yl]propanoic acid; 5-[(Z)-(5-fluoro-2-oxo-1,2-dihydro-3H-indol-3-ylidene)methyl]-N-[(2S)-2-hydroxy-3-(morpholin-4-yl)propyl]-2,4-dimethyl-1H-pyrrole-3-carboxamide; axitinib; methyl (3Z)-3-(3-[[2-(diethylamino)ethyl]carbamoyl]-2-methyl-1,4,5,6-tetrahydro-7H-indol-7-ylidene)-2-oxo-2,3-dihydro-1H-indole-5-carboxylate
Inhibitors (-): N-[(3Z)-2-oxo-3-[(1H-pyrrol-2-yl)methylidene]-2,3-dihydro-1H-indol-6-yl]-N'-phenylurea; regorafenib; sorafenib; sunitinib
IC50: 0.000001 mM for (7Z)-7-(5-fluoro-2-oxo-1,2-dihydro-3H-indol-3-ylidene)-2-methyl-N-[3-(morpholin-4-yl)propyl]-4,5,6,7-tetrahydro-1H-indole-3-carboxamide (VEGFR-2, pH and temperature not specified in the publication); 0.0000011 mM for (7Z)-7-(5-fluoro-2-oxo-1,2-dihydro-3H-indol-3-ylidene)-N-(2-hydroxyethyl)-2-methyl-4,5,6,7-tetrahydro-1H-indole-3-carboxamide (VEGFR-2, pH and temperature not specified in the publication); 0.0000011 mM for (3Z)-5-fluoro-3-[2-methyl-3-(morpholine-4-carbonyl)-1,4,5,6-tetrahydro-7H-indol-7-ylidene]-1,3-dihydro-2H-indol-2-one (VEGFR-2, pH and temperature not specified in the publication); 0.0000014 mM for (7Z)-7-(5-fluoro-2-oxo-1,2-dihydro-3H-indol-3-ylidene)-N-(2-hydroxyethyl)-2-methyl-4,5,6,7-tetrahydro-1H-indole-3-carboxamide (c-Kit, pH and temperature not specified in the publication); 0.0000016 mM for (7Z)-7-(5-fluoro-2-oxo-1,2-dihydro-3H-indol-3-ylidene)-2-methyl-N-[2-(morpholin-4-yl)ethyl]-4,5,6,7-tetrahydro-1H-indole-3-carboxamide (VEGFR-2, pH and temperature not specified in the publication); 0.000002 mM for (7Z)-7-(5-fluoro-2-oxo-1,2-dihydro-3H-indol-3-ylidene)-2-methyl-N-[2-(morpholin-4-yl)ethyl]-4,5,6,7-tetrahydro-1H-indole-3-carboxamide (c-Kit, pH and temperature not specified in the publication); 0.0000021 mM for (3Z)-5-fluoro-3-[2-methyl-3-(morpholine-4-carbonyl)-1,4,5,6-tetrahydro-7H-indol-7-ylidene]-1,3-dihydro-2H-indol-2-one (c-Kit, pH and temperature not specified in the publication); 0.0000023 mM for (7Z)-7-(5-bromo-2-oxo-1,2-dihydro-3H-indol-3-ylidene)-N-[2-(diethylamino)ethyl]-2-methyl-4,5,6,7-tetrahydro-1H-indole-3-carboxamide (c-Kit, pH and temperature not specified in the publication); 0.0000023 mM for (7Z)-N-[2-(diethylamino)ethyl]-7-(5-fluoro-2-oxo-1,2-dihydro-3H-indol-3-ylidene)-2-methyl-4,5,6,7-tetrahydro-1H-indole-3-carboxamide (VEGFR-2, pH and temperature not specified in the publication); 0.0000023 mM for (7Z)-N-[2-(diethylamino)ethyl]-2-methyl-7-(5-methyl-2-oxo-1,2-dihydro-3H-indol-3-ylidene)-4,5,6,7-tetrahydro-1H-indole-3-carboxamide (VEGFR-2, pH and temperature not specified in the publication); 0.0000024 mM for (7Z)-N-[2-(diethylamino)ethyl]-7-(5-fluoro-2-oxo-1,2-dihydro-3H-indol-3-ylidene)-2-methyl-4,5,6,7-tetrahydro-1H-indole-3-carboxamide (c-Kit, pH and temperature not specified in the publication); 0.0000025 mM for (7Z)-N-[3-(diethylamino)-2-hydroxypropyl]-7-(5-fluoro-2-oxo-1,2-dihydro-3H-indol-3-ylidene)-2-methyl-4,5,6,7-tetrahydro-1H-indole-3-carboxamide (VEGFR-2, pH and temperature not specified in the publication); 0.0000026 mM for (7Z)-7-(5-chloro-2-oxo-1,2-dihydro-3H-indol-3-ylidene)-N-[2-(diethylamino)ethyl]-2-methyl-4,5,6,7-tetrahydro-1H-indole-3-carboxamide (VEGFR-2, pH and temperature not specified in the publication); 0.0000027 mM for (7Z)-7-(5-chloro-2-oxo-1,2-dihydro-3H-indol-3-ylidene)-N-[2-(diethylamino)ethyl]-2-methyl-4,5,6,7-tetrahydro-1H-indole-3-carboxamide (c-Kit, pH and temperature not specified in the publication); 0.0000027 mM for (7Z)-N-[3-(diethylamino)propyl]-7-(5-fluoro-2-oxo-1,2-dihydro-3H-indol-3-ylidene)-2-methyl-4,5,6,7-tetrahydro-1H-indole-3-carboxamide (VEGFR-2, pH and temperature not specified in the publication); 0.000003 mM for (7Z)-N-[2-(dimethylamino)ethyl]-7-(5-fluoro-2-oxo-1,2-dihydro-3H-indol-3-ylidene)-2-methyl-4,5,6,7-tetrahydro-1H-indole-3-carboxamide (VEGFR-2, pH and temperature not specified in the publication); 0.0000038 mM for (7Z)-7-(5-fluoro-2-oxo-1,2-dihydro-3H-indol-3-ylidene)-2-methyl-N-[3-(pyrrolidin-1-yl)propyl]-4,5,6,7-tetrahydro-1H-indole-3-carboxamide (VEGFR-2, pH and temperature not specified in the publication); 0.0000039 mM for (7Z)-7-(5-bromo-2-oxo-1,2-dihydro-3H-indol-3-ylidene)-N-[2-(diethylamino)ethyl]-2-methyl-4,5,6,7-tetrahydro-1H-indole-3-carboxamide (VEGFR-2, pH and temperature not specified in the publication); 0.000004 mM for sunitinib (VEGFR-2, pH and temperature not specified in the publication); 0.0000041 mM for (7Z)-N-[2-(diethylamino)ethyl]-2-methyl-7-(5-methyl-2-oxo-1,2-dihydro-3H-indol-3-ylidene)-4,5,6,7-tetrahydro-1H-indole-3-carboxamide (c-Kit, pH and temperature not specified in the publication)
IC50: 0.0000041 mM for (7Z)-N-[3-(diethylamino)-2-hydroxypropyl]-7-(5-fluoro-2-oxo-1,2-dihydro-3H-indol-3-ylidene)-2-methyl-4,5,6,7-tetrahydro-1H-indole-3-carboxamide (c-Kit, pH and temperature not specified in the publication); 0.0000043 mM for (7Z)-7-(5-fluoro-2-oxo-1,2-dihydro-3H-indol-3-ylidene)-2-methyl-N-[2-(piperidin-1-yl)ethyl]-4,5,6,7-tetrahydro-1H-indole-3-carboxamide (VEGFR-2, pH and temperature not specified in the publication); 0.0000057 mM for (7Z)-7-(5-fluoro-2-oxo-1,2-dihydro-3H-indol-3-ylidene)-2-methyl-N-[3-(morpholin-4-yl)propyl]-4,5,6,7-tetrahydro-1H-indole-3-carboxamide (c-Kit, pH and temperature not specified in the publication); 0.0000058 mM for (7Z)-7-(5-fluoro-2-oxo-1,2-dihydro-3H-indol-3-ylidene)-2-methyl-N-[2-(piperidin-1-yl)ethyl]-4,5,6,7-tetrahydro-1H-indole-3-carboxamide (c-Kit, pH and temperature not specified in the publication); 0.0000066 mM for (7Z)-N-[2-(dimethylamino)ethyl]-7-(5-fluoro-2-oxo-1,2-dihydro-3H-indol-3-ylidene)-2-methyl-4,5,6,7-tetrahydro-1H-indole-3-carboxamide (c-Kit, pH and temperature not specified in the publication); 0.0000069 mM for (7Z)-N-[2-(diethylamino)ethyl]-2-methyl-7-(5-nitro-2-oxo-1,2-dihydro-3H-indol-3-ylidene)-4,5,6,7-tetrahydro-1H-indole-3-carboxamide (c-Kit, pH and temperature not specified in the publication); 0.0000074 mM for (7Z)-7-(5-fluoro-2-oxo-1,2-dihydro-3H-indol-3-ylidene)-2-methyl-N-[2-(pyrrolidin-1-yl)ethyl]-4,5,6,7-tetrahydro-1H-indole-3-carboxamide (c-Kit, pH and temperature not specified in the publication); 0.0000076 mM for (7Z)-7-(5-bromo-2-oxo-1,2-dihydro-3H-indol-3-ylidene)-N-[2-(diethylamino)ethyl]-2-methyl-4,5,6,7-tetrahydro-1H-indole-3-carboxamide (PDGFR-beta, pH and temperature not specified in the publication); 0.0000078 mM for (3Z)-3-[3-([1,4'-bipiperidine]-1'-carbonyl)-2-methyl-1,4,5,6-tetrahydro-7H-indol-7-ylidene]-5-fluoro-1,3-dihydro-2H-indol-2-one (c-Kit, pH and temperature not specified in the publication); 0.000008 mM for (3Z)-3-[3-([1,4'-bipiperidine]-1'-carbonyl)-2-methyl-1,4,5,6-tetrahydro-7H-indol-7-ylidene]-5-fluoro-1,3-dihydro-2H-indol-2-one (VEGFR-2, pH and temperature not specified in the publication); 0.0000085 mM for (3Z)-5-fluoro-3-(2-methyl-3-[(2S)-2-[(pyrrolidin-1-yl)methyl]pyrrolidine-1-carbonyl]-1,4,5,6-tetrahydro-7H-indol-7-ylidene)-1,3-dihydro-2H-indol-2-one (c-Kit, pH and temperature not specified in the publication); 0.0000089 mM for sunitinib (c-Kit, pH and temperature not specified in the publication); 0.0000094 mM for (7Z)-N-[2-(diethylamino)ethyl]-2-methyl-7-(2-oxo-1,2-dihydro-3H-indol-3-ylidene)-4,5,6,7-tetrahydro-1H-indole-3-carboxamide (VEGFR-2, pH and temperature not specified in the publication); 0.0000097 mM for (7Z)-7-(5-fluoro-2-oxo-1,2-dihydro-3H-indol-3-ylidene)-2-methyl-N-[2-(pyrrolidin-1-yl)ethyl]-4,5,6,7-tetrahydro-1H-indole-3-carboxamide (VEGFR-2, pH and temperature not specified in the publication); 0.0000099 mM for (7Z)-N-[3-(diethylamino)propyl]-7-(5-fluoro-2-oxo-1,2-dihydro-3H-indol-3-ylidene)-2-methyl-4,5,6,7-tetrahydro-1H-indole-3-carboxamide (c-Kit, pH and temperature not specified in the publication); 0.0000101 mM for (7Z)-N-[2-(diethylamino)ethyl]-7-(5-fluoro-2-oxo-1,2-dihydro-3H-indol-3-ylidene)-2-methyl-4,5,6,7-tetrahydro-1H-indole-3-carboxamide (PDGFR-beta, pH and temperature not specified in the publication); 0.0000106 mM for sunitinib (PDGFR, pH and temperature not specified in the publication); 0.0000107 mM for (7Z)-7-(5-fluoro-2-oxo-1,2-dihydro-3H-indol-3-ylidene)-2-methyl-N-[3-(pyrrolidin-1-yl)propyl]-4,5,6,7-tetrahydro-1H-indole-3-carboxamide (c-Kit, pH and temperature not specified in the publication); 0.0000114 mM for (7Z)-7-(5-fluoro-2-oxo-1,2-dihydro-3H-indol-3-ylidene)-2-methyl-N-[2-(pyridin-2-yl)ethyl]-4,5,6,7-tetrahydro-1H-indole-3-carboxamide (VEGFR-2, pH and temperature not specified in the publication); 0.0000118 mM for (3Z)-5-fluoro-3-(2-methyl-3-[(2S)-2-[(pyrrolidin-1-yl)methyl]pyrrolidine-1-carbonyl]-1,4,5,6-tetrahydro-7H-indol-7-ylidene)-1,3-dihydro-2H-indol-2-one (VEGFR-2, pH and temperature not specified in the publication)
IC50: 0.0000121 mM for (7Z)-7-(5-chloro-2-oxo-1,2-dihydro-3H-indol-3-ylidene)-N-[2-(diethylamino)ethyl]-2-methyl-4,5,6,7-tetrahydro-1H-indole-3-carboxamide (PDGFR-beta, pH and temperature not specified in the publication); 0.0000127 mM for (7Z)-7-(5-fluoro-2-oxo-1,2-dihydro-3H-indol-3-ylidene)-N-(2-hydroxyethyl)-2-methyl-4,5,6,7-tetrahydro-1H-indole-3-carboxamide (PDGFR-beta, pH and temperature not specified in the publication); 0.0000132 mM for (7Z)-7-(5-fluoro-2-oxo-1,2-dihydro-3H-indol-3-ylidene)-2-methyl-N-[2-(morpholin-4-yl)ethyl]-4,5,6,7-tetrahydro-1H-indole-3-carboxamide (PDGFR-beta, pH and temperature not specified in the publication); 0.0000133 mM for (7Z)-N-[2-(diethylamino)ethyl]-2-methyl-7-(5-nitro-2-oxo-1,2-dihydro-3H-indol-3-ylidene)-4,5,6,7-tetrahydro-1H-indole-3-carboxamide (PDGFR-beta, pH and temperature not specified in the publication); 0.000015 mM for (7Z)-N-[2-(diethylamino)ethyl]-7-(4-fluoro-2-oxo-1,2-dihydro-3H-indol-3-ylidene)-2-methyl-4,5,6,7-tetrahydro-1H-indole-3-carboxamide (VEGFR-2, pH and temperature not specified in the publication); 0.0000156 mM for (7Z)-N-[2-(diethylamino)ethyl]-2-methyl-7-(5-methyl-2-oxo-1,2-dihydro-3H-indol-3-ylidene)-4,5,6,7-tetrahydro-1H-indole-3-carboxamide (PDGFR-beta, pH and temperature not specified in the publication); 0.000018 mM for (7Z)-7-(5-fluoro-2-oxo-1,2-dihydro-3H-indol-3-ylidene)-2-methyl-N-[3-(morpholin-4-yl)propyl]-4,5,6,7-tetrahydro-1H-indole-3-carboxamide (PDGFR-beta, pH and temperature not specified in the publication); 0.0000193 mM for (7Z)-N-[3-(diethylamino)-2-hydroxypropyl]-7-(5-fluoro-2-oxo-1,2-dihydro-3H-indol-3-ylidene)-2-methyl-4,5,6,7-tetrahydro-1H-indole-3-carboxamide (PDGFR-beta, pH and temperature not specified in the publication); 0.0000194 mM for (7Z)-7-(5-fluoro-2-oxo-1,2-dihydro-3H-indol-3-ylidene)-2-methyl-N-[2-(piperidin-1-yl)ethyl]-4,5,6,7-tetrahydro-1H-indole-3-carboxamide (PDGFR-beta, pH and temperature not specified in the publication); 0.0000213 mM for (7Z)-N-[3-(diethylamino)propyl]-7-(5-fluoro-2-oxo-1,2-dihydro-3H-indol-3-ylidene)-2-methyl-4,5,6,7-tetrahydro-1H-indole-3-carboxamide (PDGFR-beta, pH and temperature not specified in the publication); 0.0000227 mM for (7Z)-N-[2-(dimethylamino)ethyl]-7-(5-fluoro-2-oxo-1,2-dihydro-3H-indol-3-ylidene)-2-methyl-4,5,6,7-tetrahydro-1H-indole-3-carboxamide (PDGFR-beta, pH and temperature not specified in the publication); 0.0000246 mM for (7Z)-N-[2-(diethylamino)ethyl]-7-(5-methoxy-2-oxo-1,2-dihydro-3H-indol-3-ylidene)-2-methyl-4,5,6,7-tetrahydro-1H-indole-3-carboxamide (VEGFR-2, pH and temperature not specified in the publication); 0.0000257 mM for (7Z)-N-[2-(diethylamino)ethyl]-2-methyl-7-(5-nitro-2-oxo-1,2-dihydro-3H-indol-3-ylidene)-4,5,6,7-tetrahydro-1H-indole-3-carboxamide (VEGFR-2, pH and temperature not specified in the publication); 0.0000355 mM for (7Z)-N-[2-(diethylamino)ethyl]-7-(5-methoxy-2-oxo-1,2-dihydro-3H-indol-3-ylidene)-2-methyl-4,5,6,7-tetrahydro-1H-indole-3-carboxamide (c-Kit, pH and temperature not specified in the publication); 0.0000377 mM for (7Z)-7-(5-fluoro-2-oxo-1,2-dihydro-3H-indol-3-ylidene)-2-methyl-N-[2-(pyridin-2-yl)ethyl]-4,5,6,7-tetrahydro-1H-indole-3-carboxamide (c-Kit, pH and temperature not specified in the publication); 0.0000401 mM for (3Z)-5-fluoro-3-[2-methyl-3-(morpholine-4-carbonyl)-1,4,5,6-tetrahydro-7H-indol-7-ylidene]-1,3-dihydro-2H-indol-2-one (PDGFR-beta, pH and temperature not specified in the publication); 0.0000407 mM for (3Z)-3-[3-([1,4'-bipiperidine]-1'-carbonyl)-2-methyl-1,4,5,6-tetrahydro-7H-indol-7-ylidene]-5-fluoro-1,3-dihydro-2H-indol-2-one (PDGFR-beta, pH and temperature not specified in the publication); 0.0000416 mM for (7Z)-7-(5-fluoro-2-oxo-1,2-dihydro-3H-indol-3-ylidene)-2-methyl-N-[2-(pyrrolidin-1-yl)ethyl]-4,5,6,7-tetrahydro-1H-indole-3-carboxamide (PDGFR-beta, pH and temperature not specified in the publication); 0.0000431 mM for (7Z)-N-[2-(diethylamino)ethyl]-7-(4-fluoro-2-oxo-1,2-dihydro-3H-indol-3-ylidene)-2-methyl-4,5,6,7-tetrahydro-1H-indole-3-carboxamide (c-Kit, pH and temperature not specified in the publication)
IC50: 0.0000621 mM for (7Z)-N-[2-(diethylamino)ethyl]-7-(4-fluoro-2-oxo-1,2-dihydro-3H-indol-3-ylidene)-2-methyl-4,5,6,7-tetrahydro-1H-indole-3-carboxamide (PDGFR-beta, pH and temperature not specified in the publication); 0.0000648 mM for (7Z)-7-(5-fluoro-2-oxo-1,2-dihydro-3H-indol-3-ylidene)-2-methyl-N-[3-(pyrrolidin-1-yl)propyl]-4,5,6,7-tetrahydro-1H-indole-3-carboxamide (PDGFR-beta, pH and temperature not specified in the publication); 0.0000703 mM for methyl (3Z)-3-(3-[[2-(diethylamino)ethyl]carbamoyl]-2-methyl-1,4,5,6-tetrahydro-7H-indol-7-ylidene)-2-oxo-2,3-dihydro-1H-indole-5-carboxylate (PDGFR-beta, pH and temperature not specified in the publication); 0.0000899 mM for (7Z)-N-[2-(diethylamino)ethyl]-2-methyl-7-(2-oxo-1,2-dihydro-3H-indol-3-ylidene)-4,5,6,7-tetrahydro-1H-indole-3-carboxamide (PDGFR-beta, pH and temperature not specified in the publication); 0.0001014 mM for (7Z)-N-[2-(diethylamino)ethyl]-7-(5-methoxy-2-oxo-1,2-dihydro-3H-indol-3-ylidene)-2-methyl-4,5,6,7-tetrahydro-1H-indole-3-carboxamide (PDGFR-beta, pH and temperature not specified in the publication); 0.0001124 mM for (7Z)-N-[2-(diethylamino)ethyl]-7-(7-fluoro-2-oxo-1,2-dihydro-3H-indol-3-ylidene)-2-methyl-4,5,6,7-tetrahydro-1H-indole-3-carboxamide (VEGFR-2, pH and temperature not specified in the publication); 0.0001184 mM for (3Z)-5-fluoro-3-(2-methyl-3-[(2S)-2-[(pyrrolidin-1-yl)methyl]pyrrolidine-1-carbonyl]-1,4,5,6-tetrahydro-7H-indol-7-ylidene)-1,3-dihydro-2H-indol-2-one (PDGFR-beta, pH and temperature not specified in the publication); 0.0001606 mM for (7Z)-7-(5-fluoro-2-oxo-1,2-dihydro-3H-indol-3-ylidene)-2-methyl-N-[2-(pyridin-2-yl)ethyl]-4,5,6,7-tetrahydro-1H-indole-3-carboxamide (PDGFR-beta, pH and temperature not specified in the publication); 0.0001672 mM for methyl (3Z)-3-(3-[[2-(diethylamino)ethyl]carbamoyl]-2-methyl-1,4,5,6-tetrahydro-7H-indol-7-ylidene)-2-oxo-2,3-dihydro-1H-indole-5-carboxylate (VEGFR-2, pH and temperature not specified in the publication); 0.0001808 mM for (7Z)-N-[2-(diethylamino)ethyl]-7-(7-fluoro-2-oxo-1,2-dihydro-3H-indol-3-ylidene)-2-methyl-4,5,6,7-tetrahydro-1H-indole-3-carboxamide (c-Kit, pH and temperature not specified in the publication); 0.0002557 mM for methyl (3Z)-3-(3-[[2-(diethylamino)ethyl]carbamoyl]-2-methyl-1,4,5,6-tetrahydro-7H-indol-7-ylidene)-2-oxo-2,3-dihydro-1H-indole-5-carboxylate (c-Kit, pH and temperature not specified in the publication); 0.0002603 mM for (7Z)-N-[2-(diethylamino)ethyl]-7-(7-fluoro-2-oxo-1,2-dihydro-3H-indol-3-ylidene)-2-methyl-4,5,6,7-tetrahydro-1H-indole-3-carboxamide (PDGFR-beta, pH and temperature not specified in the publication); 0.0003303 mM for (7Z)-N-[2-(diethylamino)ethyl]-7-(5-[[(diethylamino)oxy]sulfinyl]-2-oxo-1,2-dihydro-3H-indol-3-ylidene)-2-methyl-4,5,6,7-tetrahydro-1H-indole-3-carboxamide (VEGFR-2, pH and temperature not specified in the publication); 0.0003957 mM for (7Z)-N-[2-(diethylamino)ethyl]-7-(5-[[(diethylamino)oxy]sulfinyl]-2-oxo-1,2-dihydro-3H-indol-3-ylidene)-2-methyl-4,5,6,7-tetrahydro-1H-indole-3-carboxamide (PDGFR-beta, pH and temperature not specified in the publication); 0.0003976 mM for (7Z)-N-[2-(diethylamino)ethyl]-7-(5-[[(diethylamino)oxy]sulfinyl]-2-oxo-1,2-dihydro-3H-indol-3-ylidene)-2-methyl-4,5,6,7-tetrahydro-1H-indole-3-carboxamide (c-Kit, pH and temperature not specified in the publication)
Source tissue: BGC823 cell; BxPC-3 cell; Hep-G2 cell; HT-29 cell; T-24 cell

Enzyme: EC 2.7.10.1: receptor protein-tyrosine kinase.
Chapelat 2012, Protein: IGF1R (P08069) (IGF-1R)
Chapelat 2012, Names used: IGF-1R
Kim 2011, Protein: DDR1 (Q08345) (DDR1)
Kim 2011, Names used: DDR1; discoidin domain receptor tyrosine kinase 1
Almudi 2010, Names used: SEV; sevenless receptor tyrosine kinase
Kentsis 2012, Protein: MET (P08581) (MET)
Kentsis 2012, Names used: hepatocyte growth factor receptor; MET
Chao 2012, Protein: MST1R (Q04912) (macrophage-stimulating protein receptor)
Chao 2012, Names used: macrophage-stimulating protein receptor; Recepteur dOrigine Nantais; RON receptor tyrosine kinase
Solowiej 2013, Names used: receptor tyrosine kinase vascular endothelial growth factor receptor-2; VEGFR2
Chavent 2014, Protein: EPHA1 (P21709)
Chavent 2014, Names used: EphA1; receptor tyrosine kinase; RTK
Wang 2013, Names used: CLD1; CLD2; receptor tyrosine kinase; RET; RTK
Takahashi 2013, Names used: Egfr; epidermal growth factor receptor; HER2; human epidermal growth factor receptor2; RTK
Ding 2013, Names used: c-kit; PDGFR-beta; RTK; VEGFR-2